MNXR116683: 5-methoxyindoleacetaldehyde reductase

Reaction: 5-Methoxytryptophol + Acceptor = a reduced two electron carrier + 5-methoxyindoleacetaldehyde
Not balanced or not checked.
Compounds:
- 5-Methoxytryptophol (MNXM14897; chebi:89851), C11H13NO2, charge 0, SMILES COC1=CC=C2NC=C(CCO)C2=C1
- Acceptor (MNXM8975; keggC:C00028)
- a reduced two electron carrier (MNXM36; metacycM:Donor-H2), H4*, charge 0, SMILES [H][*]([H])([H])[H]
- 5-methoxyindoleacetaldehyde (MNXM8174; chebi:166541), C11H11NO2, charge 0, SMILES COC1=CC2=C(C=C1)NC=C2CC=O

The same reaction in each source database:
- MetaCyc RXN-11069 (5-methoxyindoleacetaldehyde reductase): 5-methoxyindoleacetaldehyde + a reduced two electron carrier => 5-methoxytryptophol + an oxidized electron carrier
- ModelSEED rxn21370 (5-methoxyindoleacetaldehyde reductase; RXN-11069.c): 5-methoxyindoleacetaldehyde + Donor-H2 = Acceptor + 1H-indole-3-ethanol, 5-methoxy-
